Type: protein
Organism: Homo sapiens

Curated causal relations that act on it:
1. dopamine (small molecule) up-regulates the activity of [this protein] by chemical activation.
  Evidence (PMID 31160049; Homo sapiens, HEK-293A cell; Ligand-GPCR dataset): Here we systematically quantified ligand-induced interactions between 148 GPCRs and all 11 unique G alpha subunit C-termini. For each receptor, we probed chimeric G alpha subunit activation via a transforming growth factor-alpha (TGF alpha) shedding response in HEK293 cells lacking endogenous Gq/11- and G12/13- signaling.   We defined positive coupling if any member of the subfamily scored LogRAi ≥ -1 and negative coupling if all of the members scored LogRAi < -1 (Figure 3A-B). ROC analysis gives AUC = 0.78 (Figure S4A) when considering high-confidence known coupling data and suggested a threshold of LogRAi ≥ -1.0 for defining true couplings.   The score associated to this interaction has a LogRAi ≥ -1.0.

Regulated entity: DRD1
Identifier: P21728
Protein name: Dopamine receptor D1